An enzyme

Reaction
* 5-dehydro-4-deoxy-D-glucarate = 2,5-dioxopentanoate + H2O + CO2

Reactions in KEGG
* 5-Dehydro-4-deoxy-D-glucarate <=> 2,5-Dioxopentanoate + H2O + CO2 (R02279)

Substrates
* 5-dehydro-4-deoxy-D-glucarate

Products
* 2,5-dioxopentanoate; H2O; CO2

Pathways
* Ascorbate and aldarate metabolism (map00053)
* Metabolic pathways (map01100)

This enzyme is 5-dehydro-4-deoxyglucarate dehydratase.
EC 4.2.1.41
Class: Lyases > Carbon-oxygen lyases > Hydro-lyases
Systematic name: 5-dehydro-4-deoxy-D-glucarate hydro-lyase (decarboxylating; 2,5-dioxopentanoate-forming)
Also called: 5-keto-4-deoxy-glucarate dehydratase; 5-keto-4-deoxy-glucarate dehydratase; deoxyketoglucarate dehydratase; D-4-deoxy-5-ketoglucarate hydro-lyase; 5-dehydro-4-deoxy-D-glucarate hydro-lyase (decarboxylating)

Orthologs
* 5-dehydro-4-deoxyglucarate dehydratase (kdgD, K01707)

History
* EC 4.2.1.41 created 1972

References
* Jeffcoat R et al. Purification and properties of D-4-deoxy-5-oxoglucarate hydro-lyase (decarboxylating). Biochem J 115:977-83 (1969) PMID:4982840
